MNXR205347: reaction in the MetaNetX namespace

Reaction: octadecanoyl-CoA + H(+) + O2 + NADPH = (11E)-octadecenoyl-CoA + NADP(+) + 2 H2O
Mass and charge balanced.

The same reaction in each source database:
- VMH HMR_2293: O2 + h + Nicotinamide adenine dinucleotide phosphate - reduced + Stearoyl-CoA (n-C18:0CoA) => 2 Water + Nicotinamide adenine dinucleotide phosphate + vaccenyl coenzyme A
